Category: glioblastoma
Organism: Homo sapiens
Source: CancerGeneCensus, tumour types somatic

Members (3):
- IDH1, IDH2, LZTR1